Automatic matches of the figure's words to Homo sapiens gene names (unchecked): TNF, CUX1, CYTIP, CRTAP, CXCL1, STS, PYCARD, CASP1

Caption: Inflammasome pathway relevant to ACLF predicted by IPA®. IL-10 was identified as the main immunomodulatory cytokine in the pathway, inhibiting the inflammatory cytokines IL-6 and TNF-α (dotted lines indicate increased or decreased expression, while solid lines show activation; Asc, apoptosis-associated speck-like protein containing a CARD; CASP, caspase; IL, interleukin; LPS, lipopolysaccharides; MCP-1, monocyte chemoattractant protein 1; MyD88, myeloid differentiation primary response 88; NFκB, nuclear factor kappa-light-chain-enhancer of activated B cells; NLRP3; NLR family pyrin domain containing 3; PANX1, pannexin 1; ROS, reactive oxygen species; TLR-4, roll-like receptor 4; TNF-α, rumor necrosis factor-α).
Paper: Influence of Advanced Organ Support (ADVOS) on Cytokine Levels in Patients with Acute-on-Chronic Liver Failure (ACLF). Leonard Kaps, et al. J Clin Med. 2022 May;11(10):2782. PMC9144177, F4
Pathway figure: Influence of Advanced Organ Support (ADVOS) on Cytokine Levels in Patients with Acute-on-Chronic Liver Failure (ACLF)
